OR2G3 (Homo sapiens): relations recorded in Comparative Toxicogenomics Database

OR2G3 is affected by benzo[a]pyrene [PMID 27901495].